RHEA:52284: (9Z,12Z)-octadecadienoate + reduced [NADPH--hemoprotein reductase] + O2 = 11-hydroxy-(9Z,12Z)-octadecadienoate + oxidized [NADPH--hemoprotein reductase] + H2O + H(+)

Left side:
- (9Z,12Z)-octadecadienoate [linoleate]: CHEBI:30245; formula C18H31O2, charge -1; SMILES CCCCC/C=C\C/C=C\CCCCCCCC(=O)[O-]
- reduced [NADPH--hemoprotein reductase]: GENERIC:11964; reactive part FMNH2 (CHEBI:57618)
- O2 [dioxygen]: CHEBI:15379; formula O2, charge 0; SMILES O=O
Right side:
- 11-hydroxy-(9Z,12Z)-octadecadienoate [(9Z,12Z)-11-hydroxyoctadecadienoate]: CHEBI:136522; formula C18H31O3, charge -1; SMILES CCCCC/C=C\C(O)/C=C\CCCCCCCC(=O)[O-]
- oxidized [NADPH--hemoprotein reductase]: GENERIC:11965; reactive part FMN (CHEBI:58210)
- H2O [water]: CHEBI:15377; formula H2O, charge 0; SMILES O
- H(+) [hydron]: CHEBI:15378; formula H, charge 1; SMILES [H+]
Reaction SMILES (left to right): CCCCC/C=C\C/C=C\CCCCCCCC(=O)[O-].CC1=C(C)C=C2C(=C1)NC1=C(NC(=O)NC1=O)N2C[C@H](O)[C@H](O)[C@H](O)COP(=O)([O-])[O-].O=O>>CCCCC/C=C\C(O)/C=C\CCCCCCCC(=O)[O-].CC1=C(C)C=C2C(=C1)/N=C1/C(=O)[N-]C(=O)N=C1N2C[C@H](O)[C@H](O)[C@H](O)COP(=O)([O-])[O-].[H]O[H].[H+]
Status: approved, chemically balanced.

Enzymes curated in Swiss-Prot (14 proteins, 13 organisms):
- Homo sapiens (Human): CYP1A2, Cytochrome P450 1A2 (P05177; physiological direction left-to-right; experimental; PMID:9435160); CYP3A4, Cytochrome P450 3A4 (P08684; physiological direction left-to-right; experimental; PMID:9435160)
- Balaenoptera acutorostrata (Common minke whale) (Balaena rostrata): CYP1A2, Cytochrome P450 1A2 (Q3LFT9; physiological direction left-to-right; by similarity)
- Callithrix jacchus (White-tufted-ear marmoset) (Simia Jacchus): CYP1A2, Cytochrome P450 1A2 (O77810; physiological direction left-to-right; by similarity)
- Canis lupus familiaris (Dog) (Canis familiaris): CYP1A2, Cytochrome P450 1A2 (P56592; physiological direction left-to-right; by similarity)
- Cavia porcellus (Guinea pig): CYP1A2, Cytochrome P450 1A2 (Q64391; physiological direction left-to-right; by similarity)
- Felis catus (Cat) (Felis silvestris catus): CYP1A2, Cytochrome P450 1A2 (Q5KQT6; physiological direction left-to-right; by similarity)
- Macaca fascicularis (Crab-eating macaque) (Cynomolgus monkey): CYP1A2, Cytochrome P450 1A2 (O77809; physiological direction left-to-right; by similarity)
- Macaca fuscata fuscata (Japanese macaque): CYP1A2, Cytochrome P450 1A2 (Q4H4C3; physiological direction left-to-right; by similarity)
- Mesocricetus auratus (Golden hamster): CYP1A2, Cytochrome P450 1A2 (P24453; physiological direction left-to-right; by similarity)
- Mus musculus (Mouse): Cyp1a2, Cytochrome P450 1A2 (P00186; physiological direction left-to-right; by similarity)
- Oryctolagus cuniculus (Rabbit): CYP1A2, Cytochrome P450 1A2 (P00187; physiological direction left-to-right; by similarity)
- Pongo abelii (Sumatran orangutan) (Pongo pygmaeus abelii): CYP1A2, Cytochrome P450 1A2 (Q5RBQ1; physiological direction left-to-right; by similarity)
- Rattus norvegicus (Rat): Cyp1a2, Cytochrome P450 1A2 (P04799; physiological direction left-to-right; by similarity)

Literature: PMID:9435160
